Flupropanate
KEGG compound C18854

[Properties]
* Formula: C3H2F4O2
* Exact mass: 145.9991
* Mol weight: 146.0404

[Classification]
* Pesticides > Pesticides > Herbicides > Others

[Cross-references]
* CAS: 756-09-2
* PubChem: 124489526
* ChEBI: 82013
